Curated chemical-gene interactions, Comparative Toxicogenomics Database
Organism: Rattus norvegicus

Interactions in context:
- the compound inhibits the reaction [Paraquat results in decreased expression of TH protein] (PMID 35339517)

Effects on cell and tissue processes:
- the compound results in decreased dopamine uptake, in Pars Compacta, Dopaminergic Neurons (PMID 34958835)
- the compound inhibits the reaction [Oxidopamine results in increased positive regulation of hydrogen peroxide biosynthetic process], in Pars Compacta (PMID 34958835)
- the compound inhibits the reaction [Oxidopamine results in increased positive regulation of neuron death], in Pars Compacta, Dopaminergic Neurons (PMID 34958835)

Compound: GBR 13069 (MeSH C043424)
